MNXR147359: Gluconolactonase

Reaction: D-glucono-1,5-lactone (MNXM1369177) [side 1] + H2O (WATER) [side 2] = H(+) (MNXM1) [side 1] + D-gluconate (MNXM341) [side 1]
Mass and charge balanced. Transport between compartments.
Compounds:
- D-glucono-1,5-lactone (MNXM1369177; chebi:16217), C6H10O6, charge 0, SMILES O=C1O[C@H](CO)[C@@H](O)[C@H](O)[C@H]1O
- H2O (WATER; mnx:WATER), H2O, charge 0, SMILES [H]O[H]
- H(+) (MNXM1; mnx:PROTON), H, charge 1, SMILES [H+]
- D-gluconate (MNXM341; chebi:18391), C6H11O7, charge -1, SMILES O=C([O-])[C@H](O)[C@@H](O)[C@H](O)[C@H](O)CO

The same reaction in each source database:
- ModelSEED rxn13836 (Gluconolactonase; GLCLCT): H2O [inside] + Gluconolactone [outside] = H+ [inside] + GLCN [outside]
